The cellular effects of estrogen in the brain
Cyclic changes in estradiol regulate synaptic plasticity through the MAP kinase pathway. Ruifen Bi, et al. Proc Natl Acad Sci U S A. 2001 Nov 6;98(23):13391-13395. PMC60881, Figure 4

Schematic representation of the cellular effects of estrogen in the brain. Estrogen produces both the regulation of genomic events through its binding to traditional hormonal receptors, the translocation of the estrogen-receptor complexes to the nucleus, and the activation of a major intracellular cascade. The former pathway is expected to account for the slow effects of estrogen on cells and tissues, including its neuroprotective/neurotrophic effects via the activation of antiapoptotic genes. In addition, estrogen activates the intracellular cascade consisting of the ERK/MAP kinase pathway. This pathway is well suited to regulate both additional genomic events after translocation of activated ERK into the nucleus and also membrane receptors [such as the α-amino-3-hydroxy-5-methylisoxazole propionic acid (AMPA) or NMDA receptors], ion channels, and intracellular enzymes. This pathway is expected to account for the rapid effects of estrogen on cells and tissues. In particular, we postulate that tyrosine phosphorylation of NMDA receptors results in the increased function of the receptors and facilitation of LTP formation. This pathway also could be involved in the synaptic remodeling taking place in hippocampus and other brain structures during the estrus cycle.

Candidate Homo sapiens genes, from OCR of the figure and alias matching: GRIN2C, GRIN2D, GRIN2B, GRIN3A, GRIN3B, SRC, MAPK1, MAPK3, GRIN2A, ESR1, GRIN1
